aroclor 1248
Macaca fascicularis, Comparative Toxicogenomics Database, MeSH C028617

Effects on cell and tissue processes:
- aroclor 1248 results in decreased erythrocyte differentiation, in Erythrocytes (PMID 6436955)
- aroclor 1248 results in increased necrotic cell death, in Hepatocytes (PMID 6436955)
